Coagulation factor VIII (F8, UniProt P00451)

Organism: Homo sapiens

Function:
Factor VIII, along with calcium and phospholipid, acts as a cofactor for factor IXa when it converts factor X to the activated form, factor Xa

Reactions it takes part in:
Coagulation factor VIII => Coagulation factor VIIIa; catalysed by Thrombin
Coagulation factor IXa + Coagulation factor VIII => Tenase complex